Reaction: Lycopene <-> beta-Carotene (SABIO-RK)

Citrullus lanatus: lycopene beta-cyclase (EC 5.5.1.19), LCYB (A2TDC8). Source: Decreased Protein Abundance of Lycopene β-Cyclase Contributes to Red Flesh in Domesticated Watermelon (PMID 32321841).
  - Lycopene => beta-Carotene; tissue fruit; rate law Michaelis-Menten; recombinant; 30 °C; Vmax 1e-09 ± 2.833e-10 mol/s, Km(Lycopene) 8.59e-06 ± 6.19e-07 M, concentration(unknown compound) 0.05 mg/ml, concentration(Lycopene) 0 to 6e-05 M
  - Lycopene => beta-Carotene; tissue fruit
Citrullus lanatus: lycopene beta-cyclase (EC 5.5.1.19), LCYB (A2TDC9). Source: Decreased Protein Abundance of Lycopene β-Cyclase Contributes to Red Flesh in Domesticated Watermelon (PMID 32321841).
  - Lycopene => beta-Carotene; tissue fruit; rate law Michaelis-Menten; recombinant; 30 °C; concentration(unknown compound) 0.05 mg/ml, Km(Lycopene) 9.15e-06 ± 2.71e-06 M, concentration(Lycopene) 0 to 6e-05 M, Vmax 9.167e-10 ± 1e-10 mol/s